2,4-diaminotoluene
Cricetulus griseus, Comparative Toxicogenomics Database, MeSH C010914

2,4-diaminotoluene results in increased mutagenesis of gene:
- TK1 (PMID 6694660)
